Coenzyme A biosynthesis in Bifidobacterium longum subsp. infantis (strain ATCC 15697 / DSM 20088 / JCM 1222 / NCTC 11817 / S12)

Class: Cofactor biosynthesis

Sub-pathway: CoA from (R)-pantothenate
Step 1 of 5: Type III pantothenate kinase, gene coaX (Blon_2014), UniProt B7GUD5, EC 2.7.1.33
  (R)-pantothenate + ATP = (R)-4'-phosphopantothenate + ADP + H(+) [RHEA:16373]
  Cofactors: NH4(+), K(+)
  Location: Cytoplasm
  Function: Catalyzes the phosphorylation of pantothenate (Pan), the first step in CoA biosynthesis.
  Evidence for the pathway: by sequence model
Step 4 of 5: Phosphopantetheine adenylyltransferase, gene coaD (Blon_0404), UniProt B7GN19, EC 2.7.7.3
  (R)-4'-phosphopantetheine + ATP + H(+) = 3'-dephospho-CoA + diphosphate [RHEA:19801]
  Cofactors: Mg(2+)
  Location: Cytoplasm
  Evidence for the pathway: by sequence model
